SYCP3 (Homo sapiens): relations recorded in Comparative Toxicogenomics Database

SYCP3 is affected by Arsenic [PMID 25304211]; cisplatin [PMID 27392435]; doxorubicin [PMID 29803840]; nickel atom [PMID 25583101]; urethane [PMID 28818685].